Relations of Homo sapiens CCDC125 in Comparative Toxicogenomics Database, through Pathway Commons
This database curates links between chemicals and genes. Its gene-to-gene pairs are inferred by rule, often only because both genes are linked to the same chemical, so the cited papers may not show a direct effect.

CCDC125 is affected by (-)-epigallocatechin 3-gallate [PMID 22079256]; Aflatoxin B2 alpha [PMID 30157460]; CGP 52608 [PMID 28238834]; Lactic Acid [PMID 30851411]; S-(1,2-dichlorovinyl)-L-cysteine [PMID 35811015]; aflatoxin B1 [PMID 30157460]; aristolochic acid A [PMID 33212167]; avobenzone [PMID 31016361]; bisphenol A [PMID 33221593, 34947998, 36232920]; chromium(6+) [PMID 30690063]; copper(II) sulfate [PMID 19549813]; cyclosporin A [PMID 20106945]; lipopolysaccharide [PMID 35811015]; menadione [PMID 20044591]; paracetamol [PMID 29067470, 33387578]; potassium chromate [PMID 22079256, 22714537]; temozolomide [PMID 31758290]; urethane [PMID 28818685].
CCDC125 is in a complex with RORA.